D-glucarate(in) + H(+)(in) = D-glucarate(out) + H(+)(out)
Rhea reaction RHEA:28474

Left side:
- D-glucarate [D-glucarate(2−)] (inside): CHEBI:30612; formula C6H8O8, charge -2; SMILES O=C([O-])[C@@H](O)[C@@H](O)[C@H](O)[C@@H](O)C(=O)[O-]
- H(+) [hydron] (inside): CHEBI:15378; formula H, charge 1; SMILES [H+]
Right side:
- D-glucarate [D-glucarate(2−)] (outside): CHEBI:30612; formula C6H8O8, charge -2; SMILES O=C([O-])[C@@H](O)[C@@H](O)[C@H](O)[C@@H](O)C(=O)[O-]
- H(+) [hydron] (outside): CHEBI:15378; formula H, charge 1; SMILES [H+]
Reaction SMILES (left to right): O=C([O-])[C@@H](O)[C@@H](O)[C@H](O)[C@@H](O)C(=O)[O-].[H+]>>O=C([O-])[C@@H](O)[C@@H](O)[C@H](O)[C@@H](O)C(=O)[O-].[H+]
Status: approved, transport across a membrane, chemically balanced.
Cross-references: EcoCyc TRANS-RXN0-204; MetaCyc TRANS-RXN0-204

Enzymes curated in Swiss-Prot (5 proteins, 4 organisms):
- Bacillus subtilis (strain 168): gudP, Probable galactarate/D-glucarate transporter GudP (P42237; curator inference; PMID:12044674)
- Escherichia coli (strain K12): garP, Probable galactarate/D-glucarate transporter GarP (P0AA80; curator inference; PMID:10762278, PMID:9772162); gudP, Probable galactarate/D-glucarate transporter GudP (Q46916; curator inference; PMID:10762278, PMID:9772162)
- Escherichia coli O157:H7: garP, Probable galactarate/D-glucarate transporter GarP (P0AA81; by similarity)
- Pseudomonas putida (Arthrobacter siderocapsulatus): gudP, Probable galactarate/D-glucarate transporter GudP (P42205; by similarity)

Literature: PMID:10762278, PMID:9772162
